MNXR133473: aldose reductase

Reaction: 2-Deoxy-D-ribitol + NADP(+) = H(+) + 2-deoxy-alpha-D-ribopyranose + NADPH
Mass and charge balanced.
Compounds:
- 2-Deoxy-D-ribitol (MNXM116685; chebi:166493), C5H12O4, charge 0, SMILES OCCC(O)C(O)CO
- NADP(+) (MNXM5; chebi:58349), C21H25N7O17P3, charge -3, SMILES NC(=O)C1=CC=C[N+]([C@@H]2O[C@H](COP(=O)([O-])OP(=O)([O-])OC[C@H]3O[C@@H](N4C=NC5=C4N=CN=C5N)[C@H](OP(=O)([O-])[O-])[C@@H]3O)[C@@H](O)[C@H]2O)=C1
- H(+) (MNXM1; mnx:PROTON), H, charge 1, SMILES [H+]
- 2-deoxy-alpha-D-ribopyranose (MNXM731175; chebi:27806), C5H10O4, charge 0, SMILES O[C@@H]1C[C@H](O)[C@H](O)CO1
- NADPH (MNXM738702; chebi:57783), C21H26N7O17P3, charge -4, SMILES NC(=O)C1=CN([C@@H]2O[C@H](COP(=O)([O-])OP(=O)([O-])OC[C@H]3O[C@@H](N4C=NC5=C4N=CN=C5N)[C@H](OP(=O)([O-])[O-])[C@@H]3O)[C@@H](O)[C@H]2O)C=CC1
EC numbers: 1.1.1.21 (aldose reductase)

The same reaction in each source database:
- SABIO-RK 7785: H+ + NADPH + 2-Deoxy-D-ribose = NADP+ + 2-Deoxy-D-ribitol
